# F-actin capping protein complex, CAPZA2 variant
Type: complex
Organism: Homo sapiens
Identifier: SIGNOR-C700
Members: CAPZB, CAPZA2

Targets:
F-actin capping protein complex, CAPZA2 variant (complex) up-regulates F-actin_assembly (phenotype) (indirect). PMID 37228182